Organism: Homo sapiens
Source: CollecTRI2
Regulator class: DNA-binding transcription factor
Content: signed links from curated resources and from text mining of abstracts (ExTRI2); counts in brackets are statements of an increase or a decrease

Activated targets (202):
- SPP1: ExTRI2; PMID 25758355
- HSPA5 (heat shock protein family A (Hsp70) member 5): ExTRI2, TFactS, NTNU Curated (4 up, 0 down); PMID 16452489
- CDK4: ExTRI2, NTNU Curated (5 up, 0 down); PMID 18591257, 24858909, 31205684
- IL1A (interleukin 1 alpha): ExTRI2; PMID 31734849
- LRRC10: ExTRI2, NTNU Curated; PMID 23751912, 21345312
- CCND1: ExTRI2, GOA, NTNU Curated (9 up, 1 down); PMID 23558708, 31096851, 32810829, 25736800
- FABP1: ExTRI2 (9 up, 0 down); PMID 17272516, 16603485, 14715527, 12646418, 16940177
- FOXC1: ExTRI2; PMID 37754840
- HAND2: ExTRI2; PMID 22553207, 31322241, 9367431
- CTNNA3: ExTRI2, SIGNOR (4 up, 0 down); PMID 21598020, 15302915
- FGF16: ExTRI2; PMID 33956078, 26893347
- ALPI: ExTRI2, TFactS (3 up, 0 down); PMID 17290010
- PPP3CA: ExTRI2; PMID 30371213
- CDKN2B: ExTRI2, GEREDB (2 up, 0 down); PMID 19543315
- DMRT1 (doublesex and mab-3 related transcription factor 1): ExTRI2 (2 up, 0 down); PMID 14673170, 21385577
- MEF2C: ExTRI2, NTNU Curated, Pavlidis2021 (5 up, 0 down); PMID 15843409, 15253934, 15464586, 36188117, 16847256
- ALB: ExTRI2 (3 up, 0 down); PMID 11864602, 10635321, 27044799, 36150682
- KCNA4: ExTRI2 (3 up, 0 down); PMID 24582939
- TGFB1: ExTRI2 (2 up, 0 down); PMID 33748142, 31734849
- MIR221: ExTRI2 (2 up, 0 down); PMID 32586406
- TF: ExTRI2; PMID 27044799
- TTN: ExTRI2; PMID 31688894, 34146546
- CPT1B: ExTRI2, TFactS, GEREDB (3 up, 0 down); PMID 12611894, 11038368
- TWIST1: ExTRI2 (2 up, 0 down); PMID 30809744, 27245171
- SRD5A1 (steroid 5 alpha-reductase 1): ExTRI2; PMID 25504870
- CLU: ExTRI2 (3 up, 0 down); PMID 26962868
- GNRH1: ExTRI2, TFactS (4 up, 0 down); PMID 18259093, 9514154, 8668176
- GSTA5: ExTRI2; PMID 25504870
- PFKP: ExTRI2 (3 up, 0 down); PMID 34087332, 25668067, 26974005
- ATP2A2: ExTRI2, NTNU Curated; PMID 19294414, 30286210, 31609246
- MYOCD: ExTRI2 (2 up, 1 down); PMID 15367672, 30582211
- PGAM1: ExTRI2; PMID 25668067, 26974005
- CCND2: ExTRI2, TRRUST, NTNU Curated (10 up, 0 down); PMID 24416423, 18591257, 27066525, 18653721, 29590644, 22589735, 22923619, 15464586
- SI: ExTRI2, TRRUST, TFactS, NTNU Curated (6 up, 0 down); PMID 22539995, 12060663, 17272516, 16163540
- IL5: ExTRI2, HTRI, TRRUST, CytReg, DoRothEA_A (10 up, 0 down); PMID 9209438, 7791790, 16373364, 9234684
- C16orf82: ExTRI2; PMID 22696253
- SOX9: ExTRI2, GEREDB (3 up, 0 down); PMID 17540364, 30759208, 17848526, 31962012, 27078861
- NOX4: ExTRI2 (3 up, 0 down); PMID 29138836
- MDM2: ExTRI2 (3 up, 0 down); PMID 28849107
- VEGFC: ExTRI2; PMID 29717129
- DCN: ExTRI2; PMID 31892855
- TJP1: ExTRI2; PMID 26974005
- ADA: TFactS, DoRothEA_A (2 up, 0 down); PMID 15677472
- TIE1: ExTRI2 (3 up, 0 down); PMID 18439490
- IAPP: TRRUST; PMID 17290010
- DSPP: ExTRI2; PMID 31892855
- ABCG8: ExTRI2 (2 up, 0 down); PMID 27721414, 17403900
- IGFBP2: ExTRI2; PMID 20739664
- SERPINE1 (serpin family E member 1): ExTRI2; PMID 31734849
- SP1: ExTRI2 (2 up, 0 down); PMID 36814152, 35038452
- NKX2-5: ExTRI2, NTNU Curated, Pavlidis2021 (9 up, 1 down); PMID 15843409, 23307821, 30906456, 25887857, 22553207, 14662776, 20664952, 15464586 and 4 more
- OXT: ExTRI2; PMID 22809789
- LHCGR: ExTRI2 (6 up, 0 down); PMID 30954507, 17207921, 14666170, 15256532
- SCAP: ExTRI2; PMID 25504870
- IL33: CytReg (2 up, 0 down); PMID 28462382
- MMP13: ExTRI2; PMID 31734849
- FGF10 (fibroblast growth factor 10): ExTRI2, TRRUST, Pavlidis2021 (3 up, 0 down); PMID 22303449, 33495473
- FZD5: ExTRI2; PMID 27066525
- MYL1: ExTRI2; PMID 22228770
- HBE1: ExTRI2; PMID 8916936
- ACKR5: ExTRI2; PMID 32116021
- HAMP: ExTRI2, TRRUST, SIGNOR (6 up, 0 down); PMID 21609320, 21971825
- APOA5: ExTRI2 (2 up, 0 down); PMID 35046404
- CLEC4M (C-type lectin domain family 4 member M): ExTRI2; PMID 32116021
- LEP: ExTRI2; PMID 26557089
- TGFB2: ExTRI2; PMID 30971692
- ACTA2: ExTRI2, Pavlidis2021 (2 up, 0 down); PMID 12530967, 27236543
- EPHX1: ExTRI2 (3 up, 0 down); PMID 14984931, 23714182, 15150264, 25992604
- PALLD: ExTRI2; PMID 37712274
- SOAT1: ExTRI2; PMID 25504870
- COL1A1: ExTRI2 (2 up, 0 down); PMID 30035248, 30031905
- LCT (lactase): ExTRI2, TFactS (8 up, 0 down); PMID 15178553, 17272516, 16940177
- CCL2: ExTRI2 (2 up, 0 down); PMID 34773653, 29760459, 31734849
- CXCR4: ExTRI2; PMID 26473289, 19850025
- GIP: ExTRI2, NTNU Curated (8 up, 0 down); PMID 18343025, 15486225, 12686473, 7209183
- ACTA1: ExTRI2; PMID 22228770
- KRT8: ExTRI2; PMID 33547361
- DAB2: ExTRI2 (2 up, 0 down); PMID 10779506, 16024609
- MAFK: TFactS
- LRAT: ExTRI2; PMID 18652909
- CCNA2: ExTRI2, GEREDB, NTNU Curated (3 up, 0 down); PMID 18591257, 31205684
- ADCYAP1: ExTRI2, NTNU Curated (2 up, 0 down); PMID 24018543
- HSD3B2 (hydroxy-delta-5-steroid dehydrogenase, 3 beta- and steroid delta-isomerase 2): GEREDB; PMID 15928316
- MUC17: ExTRI2; PMID 17078870
- TNNT2: ExTRI2 (3 up, 0 down); PMID 31090492, 27154817, 23144723
- KCNB1: ExTRI2 (3 up, 0 down); PMID 24582939
- ESR1: ExTRI2; PMID 37754840
- CYP2C19: ExTRI2, GEREDB, NTNU Curated (2 up, 0 down); PMID 20206639
- SNAI2 (snail family transcriptional repressor 2): ExTRI2; PMID 30542490
- HLA-C: ExTRI2 (2 up, 0 down); PMID 23558708, 36188117
- CDK6: ExTRI2; PMID 27066525
- CYBB: ExTRI2; PMID 29142252
- SGCA (sarcoglycan alpha): Pavlidis2021; PMID 25091331
- SOX18: ExTRI2 (2 up, 0 down); PMID 29229250
- HAND1: ExTRI2; PMID 22553207, 9367431
- MALAT1 (metastasis associated lung adenocarcinoma transcript 1): ExTRI2 (2 up, 0 down); PMID 37156809
- MIR204 (microRNA 204): ExTRI2; PMID 30944169
- SRY: ExTRI2, GEREDB (8 up, 1 down); PMID 18445271, 23102581, 12223418, 7209421, 17096405, 17540364
- MYH6: ExTRI2, TFactS (7 up, 0 down); PMID 25873328, 8007990, 10330176, 20664952, 22696253, 22809789, 34146546, 23144723
- FOXA2: ExTRI2; PMID 19850025
- HHEX: ExTRI2, GEREDB, Pavlidis2021 (5 up, 0 down); PMID 10767553
- MUC4 (mucin 4, cell surface associated): ExTRI2; PMID 17078870
- ACAT1: ExTRI2; PMID 9514155
- MRC1 (mannose receptor C-type 1): ExTRI2; PMID 32116021
- ADORA1: ExTRI2, GEREDB, NTNU Curated (5 up, 0 down); PMID 10318839, 33269835
- DIO1: ExTRI2, NTNU Curated (2 up, 0 down); PMID 18426912
- FABP2: ExTRI2, TRRUST, TFactS (10 up, 0 down); PMID 17290010, 22539995, 9566909
- DLX5: ExTRI2; PMID 19850025
- SCN2A: ExTRI2 (3 up, 0 down); PMID 24582939
- NFATC4 (nuclear factor of activated T cells 4): ExTRI2; PMID 22198280
- SLC8A1: ExTRI2, GEREDB, NTNU Curated (2 up, 0 down); PMID 10212268, 16966329, 12502568, 15815076
- SCARB1: ExTRI2; PMID 25504870
- GATA3: ExTRI2; PMID 11283251
- PLXNC1 (plexin C1): ExTRI2; PMID 32116021
- IL1B (interleukin 1 beta): ExTRI2; PMID 31734849
- RYR2: ExTRI2; PMID 31609246, 34146546
- TNNI3: ExTRI2, GEREDB (5 up, 0 down); PMID 9065755, 22228770, 21702924, 28382690, 33378032, 9738004
- CYP17A1: ExTRI2, TRRUST, GEREDB, DoRothEA_A (4 up, 0 down); PMID 14988427, 18832096, 29670578, 22155568
- FSHR: ExTRI2 (2 up, 0 down); PMID 22434075
- YY1: GEREDB; PMID 16452489
- NOS3: ExTRI2, HTRI, TRRUST, GOA, GEREDB, DoRothEA_A (4 up, 1 down); PMID 14555463, 22809789
- EPO: ExTRI2 (2 up, 0 down); PMID 14583613, 21788913
- KCNJ1 (potassium inwardly rectifying channel subfamily J member 1): ExTRI2 (3 up, 0 down); PMID 24582939
- DES: ExTRI2; PMID 31090492
- FCGR2B: ExTRI2, TRRUST; PMID 15153544
- TAL1: ExTRI2; PMID 22773876
- BCL2: ExTRI2, GEREDB, NTNU Curated (20 up, 2 down); PMID 19602725, 16469847, 18653721, 28849107, 28349834, 19901028, 27713078, 25446919 and 5 more
- AGTR1: ExTRI2, GEREDB (3 up, 0 down); PMID 10579051, 9207128
- RET (ret proto-oncogene): ExTRI2; PMID 18439490
- STAR (steroidogenic acute regulatory protein): ExTRI2, TRRUST, TFactS (22 up, 4 down); PMID 11111087, 18653717, 26183893, 15059951, 31178965, 25860031, 16682116, 18276760 and 14 more
- GJA5: ExTRI2, NTNU Curated; PMID 15537493, 17050003
- IGFBP4: ExTRI2; PMID 20739664
- NPPB: ExTRI2, TRRUST, NTNU Curated (18 up, 2 down); PMID 15464586, 11279028, 27154817, 22228770, 11606434, 22474596, 30006437, 30306767 and 13 more
- F10: ExTRI2, TFactS; PMID 20100814, 11159521
- SLCO2A1: ExTRI2; PMID 32116021
- CDK2: ExTRI2; PMID 24858909
- KCNN4: ExTRI2; PMID 24582939
- HGF: ExTRI2; PMID 27480986
- ABCG5: ExTRI2 (2 up, 0 down); PMID 17403900, 27721414
- TNF: ExTRI2; PMID 31734849
- CDKN1A: ExTRI2; PMID 21464220
- PTF1A: ExTRI2; PMID 37796967
- ANXA1: ExTRI2; PMID 24572252
- IGFBP5: ExTRI2 (2 up, 1 down); PMID 32843583, 20739664
- HK1: ExTRI2; PMID 25668067, 26974005
- MUC2: ExTRI2, NTNU Curated, Pavlidis2021 (6 up, 0 down); PMID 15541382, 18336786, 36860162, 17078870
- AKT1: ExTRI2; PMID 26962868
- SCN5A: ExTRI2 (3 up, 0 down); PMID 28718687, 27894866, 33803193, 32898233
- AMHR2: ExTRI2 (2 up, 0 down); PMID 35973717
- SGPL1: ExTRI2, TRRUST; PMID 21184844
- INHA: ExTRI2, NTNU Curated (12 up, 0 down); PMID 16720723, 12533404, 10067876, 17207921, 16893604, 9514155, 19008335, 24064357
- AMH: ExTRI2, TRRUST, TFactS, NTNU Curated (27 up, 0 down); PMID 11097782, 21220346, 10446911, 20100814, 12907682, 36525856, 30759208, 9636081 and 17 more
- LDLR (low density lipoprotein receptor): ExTRI2; PMID 25504870
- CYP19A1: ExTRI2, NTNU Curated (11 up, 1 down); PMID 17227882, 22245270, 15271885, 17097802, 21248289, 11181509, 11016753, 16109788 and 2 more
- BAX: ExTRI2; PMID 30710529
- ID2: ExTRI2, GOA, GEREDB, NTNU Curated (6 up, 0 down); PMID 21330551, 17559079
- HCN4: ExTRI2 (2 up, 0 down); PMID 30906456
- CYP2C9: ExTRI2, Pavlidis2021 (2 up, 0 down); PMID 19995889, 25026456, 33278335, 23215884
- CORIN: ExTRI2, GEREDB; PMID 12154094
- FOXL2: ExTRI2; PMID 24899573
- LGMN (legumain): ExTRI2; PMID 32116021
- WNT10B: ExTRI2; PMID 33338666
- QRSL1: ExTRI2; PMID 22553207, 20206639, 11518812
- IGF1: ExTRI2 (3 up, 1 down); PMID 20739664, 24064357, 21179204
- TNNT1: ExTRI2, GEREDB (2 up, 0 down); PMID 19578715
- MIR200C: ExTRI2; PMID 28440427
- SOX7: ExTRI2 (2 up, 0 down); PMID 29229250
- MUC5B: ExTRI2, NTNU Curated (2 up, 0 down); PMID 21126317
- FGF2: ExTRI2 (3 up, 0 down); PMID 21108934
- VEGFA: ExTRI2, GEREDB (6 up, 0 down); PMID 17975667, 19501129, 29717129, 29127200
- FGF3: ExTRI2, TFactS, NTNU Curated (9 up, 2 down); PMID 15082719, 11842118, 10358083
- PPARGC1A: ExTRI2, GEREDB, NTNU Curated (3 up, 0 down); PMID 18974883
- MNDA: ExTRI2 (5 up, 0 down); PMID 16556595, 16556596
- BCL2L1: ExTRI2, GEREDB, NTNU Curated (2 up, 0 down); PMID 12468531, 17272823, 15100413
- GPI: ExTRI2; PMID 25668067, 26974005
- IRX3: ExTRI2; PMID 24899573
- TP53: ExTRI2 (2 up, 0 down); PMID 30142155, 28849107, 37372326
- FOXA3: ExTRI2; PMID 19850025
- MAPK1: ExTRI2; PMID 16914500
- RACK1: ExTRI2; PMID 27208796
- TNNC1: ExTRI2, TFactS; PMID 7935467
- CLDN11: ExTRI2, Pavlidis2021 (2 up, 0 down); PMID 17226765, 32859868
- GAS1: ExTRI2; PMID 32436607
- IL13 (interleukin 13): ExTRI2; PMID 28053183
- MYH7: ExTRI2 (3 up, 0 down); PMID 31703755, 32454355, 22792196, 34146546, 12593764, 36346048
- SNAI1: ExTRI2; PMID 24920580
- GLI1: ExTRI2; PMID 28167794
- PPP3CB: ExTRI2 (2 up, 0 down); PMID 16024800
- EDN1: ExTRI2, GEREDB, NTNU Curated (14 up, 0 down); PMID 11435416, 10788492, 11739382, 18252717, 12724418, 19546173
- SFTPC: ExTRI2 (2 up, 0 down); PMID 11733512
- SF1: ExTRI2; PMID 11181509
- ERBB3: ExTRI2; PMID 16914500
- EGF: ExTRI2 (2 up, 0 down); PMID 25504289, 25736800
- INA: ExTRI2; PMID 24582939
- GJA1: ExTRI2 (3 up, 0 down); PMID 31090492, 27154817, 36188117
- CYP51A1: ExTRI2 (2 up, 0 down); PMID 28938463, 25504870
- HEY2: ExTRI2; PMID 16603706
- HSD3B1: ExTRI2 (3 up, 1 down); PMID 25504870, 18653717, 25668066
- NPPA: ExTRI2, TRRUST, TFactS, GOA, GEREDB, NTNU Curated, DoRothEA_A (45 up, 0 down); PMID 14573514, 20384792, 10075728, 11382775, 15542826, 20874724, 22474596, 21635224 and 34 more
- ENO2: ExTRI2; PMID 18259093
- BMP4: ExTRI2; PMID 15464586, 26395571, 30906456
- GCG: ExTRI2, NTNU Curated; PMID 15539431, 18322823

Repressed targets (65):
- ABRA (actin binding Rho activating protein): ExTRI2 (0 up, 2 down); PMID 22431517
- ADRB1 (adrenoceptor beta 1): ExTRI2 (0 up, 2 down); PMID 28060734
- APC (APC regulator of Wnt signaling pathway): ExTRI2; PMID 32305051
- BARX1 (BARX homeobox 1): ExTRI2; PMID 29523871
- BCL2L11 (BCL2 like 11): GOA; PMID 25590961
- BGLAP (bone gamma-carboxyglutamate protein): ExTRI2; PMID 24355298, 30031905
- BMP2 (bone morphogenetic protein 2): ExTRI2 (1 up, 1 down); PMID 28669928, 28426816, 16110260
- CASP3 (caspase 3): ExTRI2 (1 up, 1 down); PMID 25446919, 30710529
- CCN2 (cellular communication network factor 2): ExTRI2; PMID 28711329
- CEBPB (CCAAT enhancer binding protein beta): ExTRI2, NTNU Curated (0 up, 2 down); PMID 18387357
- CEBPD (CCAAT enhancer binding protein delta): ExTRI2, NTNU Curated (0 up, 2 down); PMID 18387357
- CLDN2 (claudin 2): ExTRI2, GEREDB (5 up, 1 down); PMID 15389642, 27827449
- CLPTM1L (CLPTM1 like): ExTRI2; PMID 36459980
- COL1A2 (collagen type I alpha 2 chain): ExTRI2, NTNU Curated (0 up, 2 down); PMID 15982862
- CTNNB1 (catenin beta 1): ExTRI2 (0 up, 2 down); PMID 28426816, 31903133
- CYP11A1 (cytochrome P450 family 11 subfamily A member 1): ExTRI2 (1 up, 2 down); PMID 18653717, 25504870, 21248289, 25668066, 36914062
- CYP7A1 (cytochrome P450 family 7 subfamily A member 1): ExTRI2; PMID 20581237
- DDIT3 (DNA damage inducible transcript 3): ExTRI2; PMID 24284823
- DHH (desert hedgehog signaling molecule): ExTRI2; PMID 31949236, 28426816
- DKK1 (dickkopf Wnt signaling pathway inhibitor 1): ExTRI2; PMID 33338666, 18927154
- DKK3 (dickkopf Wnt signaling pathway inhibitor 3): ExTRI2 (1 up, 1 down); PMID 27788486
- EPAS1 (endothelial PAS domain protein 1): ExTRI2; PMID 34699385
- EPOR (erythropoietin receptor): ExTRI2, NTNU Curated (3 up, 2 down); PMID 21029371
- ERBB2 (erb-b2 receptor tyrosine kinase 2): ExTRI2, HTRI, TRRUST, DoRothEA_A (0 up, 5 down); PMID 19276186
- FBP1 (fructose-bisphosphatase 1): ExTRI2; PMID 31892855
- FN1 (fibronectin 1): ExTRI2; PMID 28711329
- GATA5 (GATA binding protein 5): ExTRI2; PMID 21048850
- GATA6 (GATA binding protein 6): ExTRI2, GEREDB (1 up, 4 down); PMID 15659482, 14988427, 31120883, 9367431, 9256344, 15310850, 21048850
- GNAI3 (G protein subunit alpha i3): ExTRI2 (1 up, 1 down); PMID 28484278
- GSK3B (glycogen synthase kinase 3 beta): ExTRI2; PMID 32305051
- HDAC9 (histone deacetylase 9): TRRUST; PMID 18332107
- HDC (histidine decarboxylase): ExTRI2, TFactS, GEREDB (0 up, 4 down); PMID 20100814, 18547288, 12031502
- HNF4A (hepatocyte nuclear factor 4 alpha): ExTRI2 (1 up, 2 down); PMID 34583732, 32332020, 25053715, 21048850
- HSD17B3 (hydroxysteroid 17-beta dehydrogenase 3): ExTRI2; PMID 25668066
- IBSP (integrin binding sialoprotein): ExTRI2 (0 up, 4 down); PMID 26973342
- IGF1R (insulin like growth factor 1 receptor): ExTRI2 (1 up, 1 down); PMID 31898360, 21179204
- IGFBP3 (insulin like growth factor binding protein 3): ExTRI2 (2 up, 1 down); PMID 37451139
- KDR (kinase insert domain receptor): ExTRI2; PMID 21354132
- KRT15 (keratin 15): ExTRI2; PMID 33547361
- KRT5 (keratin 5): ExTRI2; PMID 33547361
- LHX9 (LIM homeobox 9): ExTRI2 (0 up, 2 down); PMID 18577233
- MFSD11 (major facilitator superfamily domain containing 11): ExTRI2; PMID 19546173
- MIR29A (microRNA 29a): ExTRI2 (0 up, 2 down); PMID 36309571
- MPG (N-methylpurine DNA glycosylase): ExTRI2, NTNU Curated (0 up, 2 down); PMID 21464220
- MTR (5-methyltetrahydrofolate-homocysteine methyltransferase): ExTRI2 (0 up, 2 down); PMID 22431517
- MYC (MYC proto-oncogene, bHLH transcription factor): ExTRI2; PMID 32916216
- MYOG (myogenin): ExTRI2, NTNU Curated (0 up, 2 down); PMID 22773876
- NANOG (Nanog homeobox): ExTRI2, GEREDB (0 up, 4 down); PMID 16923129, 23132827
- NEDD4 (NEDD4 E3 ubiquitin protein ligase): ExTRI2; PMID 37156809
- NES (nestin): ExTRI2; PMID 28834610
- PTCH1 (patched 1): ExTRI2; PMID 28426816
- PTEN (phosphatase and tensin homolog): GOA; PMID 25590961
- RELA (RELA proto-oncogene, NF-kB subunit): ExTRI2 (3 up, 2 down); PMID 30187949, 36625422
- RUNX2 (RUNX family transcription factor 2): ExTRI2 (0 up, 5 down); PMID 30035248, 24355298, 37754840, 26973342
- SHH (sonic hedgehog signaling molecule): ExTRI2 (0 up, 3 down); PMID 11784093, 26932670, 16127717
- SLC10A2 (solute carrier family 10 member 2): ExTRI2 (1 up, 3 down); PMID 26022694, 20581237
- SPDEF (SAM pointed domain containing ETS transcription factor): ExTRI2 (0 up, 2 down); PMID 24472151
- TAGLN (transgelin): ExTRI2; PMID 19224337
- TDO2 (tryptophan 2,3-dioxygenase): ExTRI2, SIGNOR (0 up, 4 down); PMID 19003156
- TERT (telomerase reverse transcriptase): ExTRI2; PMID 36459980
- TNFSF11 (TNF superfamily member 11): ExTRI2 (1 up, 2 down); PMID 32870816, 30031905
- TP63 (tumor protein p63): ExTRI2; PMID 33547361
- VCAM1 (vascular cell adhesion molecule 1): ExTRI2, GEREDB (1 up, 1 down); PMID 19627149, 22734001
- WNT7B (Wnt family member 7B): ExTRI2; PMID 30971692
- YAP1 (Yes1 associated transcriptional regulator): ExTRI2 (1 up, 1 down); PMID 33648545, 33338666

Targets with no sign in the literature, given a positive sign by the database's default rules (84):
- CYP21A2 (cytochrome P450 family 21 subfamily A member 2): ExTRI2; PMID 23444372
- VCL (vinculin): ExTRI2; PMID 26974005
- ALDH1A2 (aldehyde dehydrogenase 1 family member A2): ExTRI2; PMID 25929466
- CDH1 (cadherin 1): ExTRI2; PMID 30187949, 36306210
- WNT3A (Wnt family member 3A): ExTRI2; PMID 33338666
- ATG5 (autophagy related 5): ExTRI2; PMID 24404586
- FZD6 (frizzled class receptor 6): ExTRI2; PMID 33338666
- COL4A5 (collagen type IV alpha 5 chain): ExTRI2; PMID 26974005
- IHH (Indian hedgehog signaling molecule): ExTRI2; PMID 16110260
- DIO2 (iodothyronine deiodinase 2): ExTRI2; PMID 12775767
- ANKRD1 (ankyrin repeat domain 1): GEREDB; PMID 12384280
- CCRL2 (C-C motif chemokine receptor like 2): ExTRI2; PMID 26473289
- CSK (C-terminal Src kinase): ExTRI2; PMID 26974005
- ERBB4 (erb-b2 receptor tyrosine kinase 4): ExTRI2; PMID 36516776
- PDGFB (platelet derived growth factor subunit B): ExTRI2; PMID 32916216
- LDHB (lactate dehydrogenase B): ExTRI2; PMID 26974005
- TTR (transthyretin): ExTRI2; PMID 20664952
- VKORC1 (vitamin K epoxide reductase complex subunit 1): ExTRI2; PMID 33278335
- NOC2L (NOC2 like nucleolar associated transcriptional repressor): ExTRI2; PMID 34738870
- CXCL12 (C-X-C motif chemokine ligand 12): ExTRI2; PMID 26473289
- MYL2 (myosin light chain 2): ExTRI2; PMID 9367431
- MLIP (muscular LMNA interacting protein): ExTRI2; PMID 35369338
- GLS2 (glutaminase 2): ExTRI2; PMID 26974005
- CALCA (calcitonin related polypeptide alpha): NTNU Curated; PMID 11983708
- PDX1 (pancreatic and duodenal homeobox 1): ExTRI2; PMID 23006325
- ALDH3A1 (aldehyde dehydrogenase 3 family member A1): ExTRI2; PMID 20712053
- DHX29 (DExH-box helicase 29): ExTRI2; PMID 34738870
- CEBPA (CCAAT enhancer binding protein alpha): ExTRI2; PMID 18387357
- PTGS2 (prostaglandin-endoperoxide synthase 2): ExTRI2; PMID 29456712
- SNHG1 (small nucleolar RNA host gene 1): ExTRI2; PMID 34841440
- REG1B (regenerating family member 1 beta): ExTRI2; PMID 26477491
- AFAP1L1 (actin filament associated protein 1 like 1): ExTRI2; PMID 34738870
- MMP3 (matrix metallopeptidase 3): ExTRI2; PMID 30187949
- COL4A2 (collagen type IV alpha 2 chain): ExTRI2; PMID 30074440
- IGFBP1 (insulin like growth factor binding protein 1): ExTRI2; PMID 30074440
- CLDN1 (claudin 1): ExTRI2; PMID 22719836
- GPRC5B (G protein-coupled receptor class C group 5 member B): ExTRI2; PMID 35046932
- RHOU (ras homolog family member U): ExTRI2; PMID 30074440
- XCL1 (X-C motif chemokine ligand 1): ExTRI2; PMID 26473289
- CCL3 (C-C motif chemokine ligand 3): ExTRI2; PMID 26473289
- LAMC1 (laminin subunit gamma 1): ExTRI2; PMID 26974005
- CDH18 (cadherin 18): ExTRI2; PMID 35110584
- OXTR (oxytocin receptor): ExTRI2; PMID 16960874
- COL4A1 (collagen type IV alpha 1 chain): ExTRI2; PMID 26974005
- PDK3 (pyruvate dehydrogenase kinase 3): ExTRI2; PMID 26974005
- CLP1 (cleavage factor polyribonucleotide kinase subunit 1): ExTRI2; PMID 12119119
- DOCK8 (dedicator of cytokinesis 8): ExTRI2; PMID 30074440
- TNC (tenascin C): ExTRI2; PMID 26974005
- CCR1 (C-C motif chemokine receptor 1): ExTRI2; PMID 26473289
- REG1A (regenerating family member 1 alpha): ExTRI2; PMID 26477491
- ATG12 (autophagy related 12): ExTRI2; PMID 24404586
- PDGFRA (platelet derived growth factor receptor alpha): GEREDB; PMID 8552100
- AFP (alpha fetoprotein): ExTRI2; PMID 20664952
- CLDN12 (claudin 12): ExTRI2; PMID 26974005
- AP2B1 (adaptor related protein complex 2 subunit beta 1): ExTRI2; PMID 29030610
- SCN3B (sodium voltage-gated channel beta subunit 3): ExTRI2; PMID 36362949
- GSN (gelsolin): ExTRI2; PMID 24505034
- AIP (AHR interacting HSP90 co-chaperone): ExTRI2; PMID 9136933
- LAPTM4A (lysosomal protein transmembrane 4 alpha): ExTRI2; PMID 27721414
- MC3R (melanocortin 3 receptor): ExTRI2; PMID 12532156
- FCGR3B (Fc gamma receptor IIIb): TRRUST; PMID 15153544
- AXIN1 (axin 1): ExTRI2; PMID 35678873
- SUMO1 (small ubiquitin like modifier 1): TRRUST; PMID 15337742
- ADD3 (adducin 3): ExTRI2; PMID 30074440
- MLC1 (modulator of VRAC current 1): ExTRI2; PMID 8754853
- TIMP2 (TIMP metallopeptidase inhibitor 2): ExTRI2; PMID 26974005
- PAPPA (pappalysin 1): ExTRI2; PMID 24064357
- NR5A1 (nuclear receptor subfamily 5 group A member 1): ExTRI2; PMID 30759208, 17207921
- AHNAK (AHNAK nucleoprotein): ExTRI2; PMID 30074440
- CCL15 (C-C motif chemokine ligand 15): ExTRI2; PMID 26473289
- PRG4 (proteoglycan 4): ExTRI2; PMID 30074440
- BECN1 (beclin 1): ExTRI2; PMID 24404586
- MMP23B (matrix metallopeptidase 23B): ExTRI2; PMID 26974005
- VCAN (versican): ExTRI2; PMID 24064357
- CACNA1G (calcium voltage-gated channel subunit alpha1 G): ExTRI2; PMID 36199421
- ITGA9 (integrin subunit alpha 9): ExTRI2; PMID 34273410
- MMP2 (matrix metallopeptidase 2): ExTRI2; PMID 30187949
- SPTB (spectrin beta, erythrocytic): ExTRI2; PMID 15982862
- MAS1L (MAS1 proto-oncogene like, G protein-coupled receptor): ExTRI2; PMID 34738870
- GJD3 (gap junction protein delta 3): ExTRI2; PMID 19592579
- CDH2 (cadherin 2): ExTRI2; PMID 30187949
- DLL1 (delta like canonical Notch ligand 1): ExTRI2, NTNU Curated; PMID 24929016
- CPN2 (carboxypeptidase N subunit 2): ExTRI2; PMID 34738870
- ZNF141 (zinc finger protein 141): ExTRI2; PMID 34738870

Regulator: GATA4 (GATA binding protein 4)
